OptFlux repository model iCA1273: Alternate Carbon source
Organism: an organism that the file does not name
5 reactions and 9 genes.

- Raffinose + H2O -> Melibiose + D Fructose in the periplasm. raffinose hydrolase (EC 3.2.1.26), encoded by ECW_m2596.
- Phosphoenolpyruvate [cytosol] + D Galactosamine [periplasm] -> Pyruvate [cytosol] + D Galactosamine 6 phosphate [cytosol]. D Galactosamine transport via PEPPyr periplasm, encoded by ECW_m3404 and ECW_m3408 and ECW_m3409 and ECW_m3410.
- D Galactosamine 6 phosphate + H2O -> D Tagatose 6 phosphate + Ammonium in the cytosol. N Acetyl D Galactosamine 6 phosphate isomerase (EC 3.5.99, 5.3.1.-), encoded by ECW_m3411.
- Phosphoenolpyruvate [cytosol] + N Acetyl D galactosamine [periplasm] -> Pyruvate [cytosol] + N Acetyl D galactosamine 6 phosphate [cytosol]. N Acetyl D Galactosamine transport via PEPPyr periplasm, encoded by ECW_m3401 and ECW_m3402 and ECW_m3403 and ECW_m3404.
- N Acetyl D galactosamine 6 phosphate + H2O -> D Galactosamine 6 phosphate + Ammonium in the cytosol. D Galactosamine 6 phosphate isomerase, encoded by ECW_m3411.

Genes: ECW_m2596, ECW_m3404, ECW_m3408, ECW_m3409, ECW_m3410, ECW_m3411, ECW_m3401, ECW_m3402, ECW_m3403